Flavones
Sus scrofa, Comparative Toxicogenomics Database, MeSH D047309

Interactions in context:
- [Flavones co-treated with Lipopolysaccharides] results in increased phosphorylation of AKT1 protein (PMID 31669396)
- Flavones inhibits the reaction [Lipopolysaccharides results in increased expression of BAX protein] (PMID 31669396)
- Flavones inhibits the reaction [Lipopolysaccharides results in increased expression of CASP3 protein] (PMID 31669396)
- [Flavones co-treated with Lipopolysaccharides] results in increased phosphorylation of RELA protein (PMID 31669396)

Effects on cell and tissue processes:
- Flavones inhibits the reaction [Lipopolysaccharides results in decreased cellular metabolic process], in Intestines, Epithelial Cells, Cell Line (PMID 31669396)
- Flavones results in increased cellular metabolic process, in Intestines, Epithelial Cells, Cell Line (PMID 31669396)
- Flavones inhibits the reaction [Lipopolysaccharides results in decreased DNA biosynthetic process], in Intestines, Epithelial Cells, Cell Line (PMID 31669396)
- Flavones results in increased DNA biosynthetic process, in Intestines, Epithelial Cells, Cell Line (PMID 31669396)
- Flavones affects mitotic cell cycle process, in Intestines, Epithelial Cells, Cell Line (PMID 31669396)
- [Flavones affects mitotic cell cycle process] which results in decreased mitotic G1 phase, in Intestines, Epithelial Cells, Cell Line (PMID 31669396)
- [Flavones affects mitotic cell cycle process] which results in increased mitotic S phase, in Intestines, Epithelial Cells, Cell Line (PMID 31669396)
- Flavones inhibits the reaction [[Lipopolysaccharides affects mitotic cell cycle process] which results in increased mitotic G2 phase], in Intestines, Epithelial Cells, Cell Line (PMID 31669396)
- Flavones inhibits the reaction [Lipopolysaccharides results in decreased superoxide dismutase activity], in Intestines, Epithelial Cells, Cell Line (PMID 31669396)
- Flavones results in increased superoxide dismutase activity, in Intestines, Epithelial Cells, Cell Line (PMID 31669396)
